8-(4-dibenzothiophenyl)-2-(4-morpholinyl)-1-benzopyran-4-one
Type: chemical
Organism: Homo sapiens
Identifier: CHEBI:91361

Targets:
8-(4-dibenzothiophenyl)-2-(4-morpholinyl)-1-benzopyran-4-one (chemical) down-regulates PRKDC by chemical inhibition. Other